One subsystem of iJN1463, a genome-scale metabolic model of Pseudomonas putida KT2440: 14 reactions and 7 genes.

- Heptosyl heptosyl kdo2 lipidA from pseudomonas + UDPgalactose -> Galactosyl heptosyl heptosyl kdo2 lipidA + H+ + UDP in the cytosol. Galactosyltransferase  LPS core synthesis   galactosyl  1 3Hep1  heptosyl  1 3  heptosyl  1 5  kdo2 lipidA, encoded by waaG.
- Galactosyl heptosyl heptosyl kdo2 lipidA + UDPglucose -> Glucosyl 1 4 galactosyl 1 3 heptosyl 1 3 heptosyl 1 5 kdo2 lipidA + H+ + UDP in the cytosol. Glucosyltransferase  LPS core synthesis   glycosyl  1  4  galactosyl  1 3Hep1  heptosyl  1 3  heptosyl  1 5  kdo2 lipidA, encoded by PP_4943.
- ATP + Heptosyl heptosyl kdo2 lipidA from pseudomonas -> ADP + H+ + Heptosyl 1 3 phospho 4 heptosyl 1 5 kdo2 lipidA in the cytosol. LPS heptose kinase I  P putida LPS core synthesis, encoded by waaP.
- ATP + Heptosyl 1 3 phospho 4 heptosyl 1 5 kdo2 lipidA -> ADP + H+ + Heptosyl 1 3 biphospho 2 4 heptosyl 1 5 kdo2 lipidA in the cytosol. LPS heptose kinase II  Pputida LPS core synthesis, encoded by PP_0346 or PP_0345.
- Heptosyl 1 3 biphospho 2 4 heptosyl 1 5 kdo2 lipidA + Phosphatidylethanolamine (dihexadec-9enoyl, n-C16:1) -> 1,2-Diacyl-sn-glycerol (dihexadec-9-enoyl, n-C16:1) + Heptosyl 1 3 ethanolaminephosphate 2 phospho 4 heptosyl 1 5 kdo2 lipidA in the cytosol. Phosphoethanolamine transferase  c C161, no gene assigned.
- ATP + Heptosyl 1 3 ethanolaminephosphate 2 phospho 4 heptosyl 1 5 kdo2 lipidA -> ADP + H+ + Phospho 6 heptosyl 1 3 ethanolaminephosphate 2 phospho 4 heptosyl 1 5 kdo2 lipidA in the cytosol. LPS heptose kinase III  Pputida LPS core synthesis, encoded by PP_0345 or PP_0346.
- Carbamoyl phosphate + Phospho 6 heptosyl 1 3 ethanolaminephosphate 2 phospho 4 heptosyl 1 5 kdo2 lipidA -> H+ + Carbamyl 7 phospho 6 heptosyl 1 3 ethanolaminephosphate 2 phospho 4 heptosyl 1 5 kdo2 lipidA + Phosphate in the cytosol. LPS heptose carbamoyltransferase  LPS core P putida synthesis, encoded by PP_4944.
- Carbamyl 7 phospho 6 heptosyl 1 3 ethanolaminephosphate 2 phospho 4 heptosyl 1 5 kdo2 lipidA + UDPgalactose -> Galactosyl 1 3 LPS inner core kt + H+ + UDP in the cytosol. Galactosyltransferase  LPS core synthesis   galactosyl  1 3Hep1  heptosyl  1 3  heptosyl  1 5  kdo2 lipidA, encoded by waaG.
- Galactosyl 1 3 LPS inner core kt + UDPglucose -> Glucosyl 1 4 galactosyl 1 3 LPS iner core kt + H+ + UDP in the cytosol. Glucosyltransferase  LPS core synthesis   glycosyl  1  4  galactosyl  1 3Hep1  heptosyl  1 3  heptosyl  1 5  kdo2 lipidA, encoded by PP_4943.
- L-Alanyl-tRNA(Ala) + Glucosyl 1 4 galactosyl 1 3 LPS iner core kt -> Glucosyl 1 4 alanyl 2 galactosyl 1 3Hep1 heptosyl 1 3 heptosyl 1 5 kdo2 lipidA + TRNA(Ala) in the cytosol. LPS alanyltransferase  LPS core Pputida synthesis, no gene assigned.
- Glucosyl 1 4 alanyl 2 galactosyl 1 3Hep1 heptosyl 1 3 heptosyl 1 5 kdo2 lipidA + UDPglucose -> Glucosyl 1 3 glucosyl 1 4 alanyl 2 galactosyl 1 3Hep1 heptosyl 1 3 heptosyl 1 5 kdo2 lipidA + H+ + UDP in the cytosol. Glycosyltransferase III  LPS core synthesis   glucosyl  1  3 glucosyl  1  4  alanyl   2  galactosyl  1 3Hep1  heptosyl  1 3  heptosyl  1 5  kdo2 lipidA, no gene assigned.
- Glucosyl 1 3 glucosyl 1 4 alanyl 2 galactosyl 1 3Hep1 heptosyl 1 3 heptosyl 1 5 kdo2 lipidA + UDPglucose -> H+ + Lipopolysaccharide core Pputida + UDP in the cytosol. Glycosyltransferase IV  LPS core synthesis   glucosyl  1  6  glucosyl  1  3 glucosyl  1  4  alanyl   2  galactosyl  1 3Hep1  heptosyl  1 3  heptosyl  1 5  kdo2 lipidA, no gene assigned.
- ATP [cytosol] + H2O [cytosol] + Lipopolysaccharide core Pputida [cytosol] -> ADP [cytosol] + H+ [cytosol] + Lipopolysaccharide core Pputida [periplasm] + Phosphate [cytosol]. Core oligosaccharide lipid A transport via ABC system  periplasm, encoded by msbA.
- Heptosyl 1 3 biphospho 2 4 heptosyl 1 5 kdo2 lipidA + Phosphatidylethanolamine (dioctadec-11-enoyl, n-C18:1) -> 1,2-Diacyl-sn-glycerol (dioctadec-11-enoyl, n-C18:1) + Heptosyl 1 3 ethanolaminephosphate 2 phospho 4 heptosyl 1 5 kdo2 lipidA in the cytosol. Phosphoethanolamine transferase  c C181, no gene assigned.

Genes: waaG, PP_4943, PP_4944, waaP, PP_0346, PP_0345, msbA

Subsystem: Cell Envelope Biosynthesis, LPS Biosynthesis